Gene expression changes in the elements of postsynaptic signaling cascades
Altered Expression of Genes Encoding Neurotransmitter Receptors in GnRH Neurons of Proestrous Mice. Csaba Vastagh, et al. Front Cell Neurosci. 2016;10:230. PMC5054603, Figure 4

Overview of gene expression changes in the elements of postsynaptic signaling cascades. Pathway analysis revealed significant activation of a REACTOME pathway called' Neurotransmitter Receptor Binding and Downstream Transmission in the Postsynaptic Cell' (Bonferroni, p = 3.37E-06). Genes that are involved in the various neurotransmitter systems are hierarchically clustered according to their strength of interconnectivity and perturbance level. Clusters were identified as follows: 1. AMPA receptor complex; 2. NMDA receptor complex; 3. Acetylcholine-gated receptor complex; 4. G-proteins; 5. GABA (B) receptor; 6. GABA (A) receptor.

Automatic matches of the figure's words to Homo sapiens gene names (unchecked): RAF1, MAPK1, NSF, PRKCB, PDPK1, AKAP5, GRIA4, GRIA3, PICK1, GRIA1, NCALD, AP2S1, GRIN2D, PRKCA, GRIN1, GRIK4, GABRB3, GRIK3, GNG8, GNB2, GABBR2, PLCB2, GNG2, GNGT1, CHRNE, GNGT2, GNG5, CHRND, CHRNG, GNAL, GNG12, GNAI2, GNAI3, GNAI1, GNG7, GNG10
